Reaction: 20alpha-hydroxy-4-pregnen-3-one:NADP+ 20-oxidoreductase
KEGG reaction R02209

## Equation
20alpha-Hydroxy-4-pregnen-3-one + NADP+ <=> Progesterone + NADPH + H+

## Compounds
- NADPH (C00005, C21H30N7O17P3)
- NADP+ (C00006, C21H29N7O17P3)
- H+ (C00080, H)
- Progesterone (C00410, C21H30O2)
- 20alpha-Hydroxy-4-pregnen-3-one (C04042, C21H32O2)

## Substrate-product pairs
- NADPH / NADP+ (RC00001)
- Progesterone / 20alpha-Hydroxy-4-pregnen-3-one (RC00139)

## Pathways
- Steroid hormone biosynthesis (map00140)
- Metabolic pathways (map01100)

## Enzymes
- 20alpha-hydroxysteroid dehydrogenase (EC 1.1.1.149)

## Orthologs
- 20alpha/3alpha-hydroxysteroid dehydrogenase / dihydrodiol dehydrogenase (AKR1C1, K00212): human AKR1C1
- 20alpha-hydroxysteroid dehydrogenase (K05295)

## Comment
- NAD+ (see R02207)
